# Gbeta5-rgs7 complex

Organism: Rattus norvegicus
Source: CORUM
Cell line: brain
Purification: anti bait coimmunoprecipitation
Reference: PMID 10723068

The authors demonstrated the presence of the heterodimeric RGS7/Gb5 complex throughout many areas of the adult rat brain, with a role as yet undefined on the dynamics of typical Gbg-mediated neuronal pathway activation/desensitization mechanisms.

Subunits (2):
- Rgs7 (regulator of G-protein signaling 7): Regulator of G-protein signaling 7 
- Gnb5 (G protein subunit beta 5): Guanine nucleotide-binding protein subunit beta-5

Functions: G-protein coupled receptor signaling pathway
